References for The Periplasmic Nitrate Reductase Complex (NAP) Complex Family (TC 3.D.11)

Brondijk, T.H., D. Fiegen, D.J. Richardson, and J.A. Cole. (2002). Roles of NapF, NapG and NapH, subunits of the Escherichia coli periplasmic nitrate reductase, in ubiquinol oxidation. Mol. Microbiol. 44: 245-255.